PROT-CYS (cpd27814) in ModelSEED biochemistry

formula C3H6NOR2S, charge 1; SMILES *[NH2+][C@@H](CS)C(*)=O

Synonyms: [enzyme]-cysteine; a [protein]-L-cysteine; peptide cysteine; peptidyl cysteine; protein-cysteine

MetaCyc PROT-CYS

Formed in:
- H2O + Protein-Cysteine-Hemithioacetal <=> H+ + D-Lactate + PROT-CYS (rxn44058)
- GSH + Protein-nitrosothiol-L-alanine <=> PROT-CYS (rxn45257)
- C15812 + Donor-H2 + SAMP-C-Terminal-adenylate <=> AMP + H+ + Acceptor + PROT-CYS + SAMP-C-Terminal-thiol (rxn46477)
- ATP + C15812 + Donor-H2 + tRNA-uridine34 <=> PPi + AMP + H+ + Acceptor + PROT-CYS + tRNA-2-thiouridine34 (rxn48300)
- peroxiredoxin-(S-hydroxycysteine) + a [reduced DsbG protein] <=> H2O + PROT-CYS + an [oxidized DsbG protein] (rxn57663)
- peroxiredoxin-(S-hydroxycysteine) <=> PROT-CYS (rxn57943)
- Acetyl-CoA + a [protein] S-acetyl-L-cysteine <=> PROT-CYS (rxn60574)
- Acetyl-CoA + S-(long-chain fatty acyl)-L-cysteine residue <=> 3-Oxoacyl-CoA + PROT-CYS (rxn60726)
Consumed in:
- Alkyl-Hydro-Peroxides + 2 PROT-CYS <=> H2O + Alcohols + Protein-Disulfides (rxn17048, EC 1.11.1.15)
- DNA-6-O-Methyl-Guanines + PROT-CYS <=> DNA-Guanines + Protein-S-methyl-L-cysteine (rxn17426, EC 2.1.1.63)
- Farnesyldiphosphate + PROT-CYS <=> PPi + S-FARNESYL-PROTEIN (rxn17646, EC 2.5.1.58)
- 2 Geranylgeranyl diphosphate + PROT-CYS <=> 2 PPi + 2 S-GERANYLGERANYL-PROTEIN (rxn17647, EC 2.5.1.60)
- Geranylgeranyl diphosphate + PROT-CYS <=> PPi + S-GERANYLGERANYL-PROTEIN (rxn23872, EC 2.5.1.59, 2.5.1.60)
- PROT-CYS + Protein-Tyrosines <=> 3 H+ + copper-complexed cysteinyltyrosyl radical (rxn41074)
- O2 + NO + PROT-CYS <=> H+ + O2- + Protein-nitrosothiol-L-alanine (rxn43260)
- PROT-CYS + CPD-19186 <=> Protein-S-methyl-L-cysteine + a-thymine-in-DNA (rxn43520, EC 2.1.1.63)
- Farnesyldiphosphate + PROT-CYS <=> PPi + Protein-S-farnesyl-L-cysteines (rxn43919)
- Palmitoyl-CoA + PROT-CYS <=> CoA + S-palmitoyl-L-cysteine-in-proteins (rxn45003, EC 2.3.1.225)
- 2-Oxopropanal + PROT-CYS <=> Protein-Cysteine-Hemithioacetal (rxn45118)
- PROT-CYS + a DNA containing Sp methyl phosphotriester <=> H+ + Dialkyl phosphate + Protein-S-methyl-L-cysteine (rxn47046, EC 2.1.1.M37)
- O2 + PEPTIDE-TRYPTOPHAN + PROT-CYS <=> 4 H+ + CTQ (rxn47391)
- NAD + Glycine + PROT-CYS <=> 3 H2O + 3 H+ + Nicotinamide + 2-carboxylate-4-methyl-5-beta-(ethyl adenosine 5-diphosphate) thiazole + Thyroglobulin-aminoacrylates (rxn47854, EC 2.4.2.60)
- PROT-CYS + a DNA methyl phosphotriester <=> H+ + DNA-N + Protein-S-methyl-L-cysteine (rxn57979)
- ACYL-COA + PROT-CYS <=> CoA + S-(long-chain fatty acyl)-L-cysteine residue (rxn58687)
- Acetyl-CoA + PROT-CYS <=> CoA + a [protein] S-acetyl-L-cysteine (rxn59810)
- PROT-CYS + S-ubiquitinyl-UCP-E2-L-cysteine <=> L-Cysteine-Desulfurases + S-ubiquitinyl-UAP-E1-L-cysteine (rxn59814)